Pathway: UDP-N-acetyl-alpha-D-glucosamine biosynthesis
Organism: Burkholderia pseudomallei (strain 1106a)

Class: Nucleotide-sugar biosynthesis

Sub-pathway: N-acetyl-alpha-D-glucosamine 1-phosphate from alpha-D-glucosamine 6-phosphate (route II)
Step 2 of 2: Bifunctional protein GlmU, gene glmU (BURPS1106A_0337), UniProt A3NQK0, EC 2.7.7.23, 2.3.1.157
  alpha-D-glucosamine 1-phosphate + acetyl-CoA = N-acetyl-alpha-D-glucosamine 1-phosphate + CoA + H(+) [RHEA:13725]
  N-acetyl-alpha-D-glucosamine 1-phosphate + UTP + H(+) = UDP-N-acetyl-alpha-D-glucosamine + diphosphate [RHEA:13509]
  Cofactors: Mg(2+)
  Location: Cytoplasm
  Evidence for the pathway: by sequence model

Sub-pathway: UDP-N-acetyl-alpha-D-glucosamine from N-acetyl-alpha-D-glucosamine 1-phosphate
Step 1 of 1: Bifunctional protein GlmU, gene glmU (BURPS1106A_0337), UniProt A3NQK0, EC 2.7.7.23, 2.3.1.157
  alpha-D-glucosamine 1-phosphate + acetyl-CoA = N-acetyl-alpha-D-glucosamine 1-phosphate + CoA + H(+) [RHEA:13725]
  N-acetyl-alpha-D-glucosamine 1-phosphate + UTP + H(+) = UDP-N-acetyl-alpha-D-glucosamine + diphosphate [RHEA:13509]
  Cofactors: Mg(2+)
  Location: Cytoplasm
  Function: Catalyzes the last two sequential reactions in the de novo biosynthetic pathway for UDP-N-acetylglucosamine (UDP-GlcNAc). The C-terminal domain catalyzes the transfer of acetyl group from acetyl coenzyme A to glucosamine-1-phosphate (GlcN-1-P) to produce N-acetylglucosamine-1-phosphate (GlcNAc-1-P), which is converted into UDP-GlcNAc by the transfer of uridine 5-monophosphate (from uridine 5-triphosphate), a reaction catalyzed by the N-terminal domain.
  Evidence for the pathway: by sequence model
